Network: TNF-RIPK1/3 signaling pathway
KEGG network element N01621, Homo sapiens
Type: 

Definition
TNF -> TNFRSF1A -> (TRAF2/5+TRADD+RIPK1+RIPK3)

Steps
1. TNF activates TNFRSF1A.
2. TNFRSF1A activates (TRAF2/5+TRADD+RIPK1+RIPK3) ((TRAF2+TRAF5)+TRADD+RIPK1+RIPK3).

Genes
TNF; tumor necrosis factor (GeneID 7124)
TNFRSF1A; TNF receptor superfamily member 1A (GeneID 7132)
TRAF2; TNF receptor associated factor 2 (GeneID 7186)
TRAF5; TNF receptor associated factor 5 (GeneID 7188)
TRADD; TNFRSF1A associated via death domain (GeneID 8717)
RIPK1; receptor interacting serine/threonine kinase 1 (GeneID 8737)
RIPK3; receptor interacting serine/threonine kinase 3 (GeneID 11035)

References
Vandenabeele P et al. Molecular mechanisms of necroptosis: an ordered cellular explosion.
Brenner D et al. Regulation of tumour necrosis factor signalling: live or let die.
Conrad M et al. Regulated necrosis: disease relevance and therapeutic opportunities.
